Organism: Homo sapiens
Source: miRTarBase
Content: experimentally tested microRNA to target interactions; genes are those of the organism named

Weak evidence from HITS-CLIP, PMID 19536157 (2):
CDH5, TRDN

Weak evidence from HITS-CLIP, PMID 23313552 (14):
- ATP1B3 (ATPase Na+/K+ transporting subunit beta 3)
- C11orf58 (chromosome 11 open reading frame 58)
- CCSER2 (coiled-coil serine rich protein 2)
- CEMIP2 (cell migration inducing hyaluronidase 2)
- CEP104 (centrosomal protein 104)
- COX18 (cytochrome c oxidase assembly factor COX18)
- GPBP1 (GC-rich promoter binding protein 1)
- INMT (indolethylamine N-methyltransferase)
- MBD1 (methyl-CpG binding domain protein 1)
- PRKAA2 (protein kinase AMP-activated catalytic subunit alpha 2)
- SLC30A6 (solute carrier family 30 member 6)
- STK4 (serine/threonine kinase 4)
- TMPRSS12 (transmembrane serine protease 12)
- ZNF641 (zinc finger protein 641)

Weak evidence from HITS-CLIP, PMID 23824327 (14):
EIF2S3, KLHL21, MRO, ZNF726, GNAL, ARMH3, FOSL2, AHR, AS3MT, PPL, SMOC1, ANKFY1, HUS1, TBL1X

Weak evidence from HITS-CLIP, PMID 24906430 (1):
- NLRP11 (NLR family pyrin domain containing 11)

Weak evidence from HITS-CLIP, PMID 28735896 (2):
ABCF1, BORCS7

Weak evidence from PAR-CLIP, PMID 20371350 (6):
- ACVR2B (activin A receptor type 2B)
- DESI1 (desumoylating isopeptidase 1)
- FXR1 (FMR1 autosomal homolog 1)
- SPIN4 (spindlin family member 4)
- TMCC1 (transmembrane and coiled-coil domain family 1)
- TRPM3 (transient receptor potential cation channel subfamily M member 3)

Weak evidence from PAR-CLIP, PMID 21572407 (2):
BRAP, CDK6

Weak evidence from PAR-CLIP, PMID 22012620 (1):
- AHSA2P (activator of HSP90 ATPase homolog 2, pseudogene)

Weak evidence from PAR-CLIP, PMID 22100165 (3):
- PDHA1 (pyruvate dehydrogenase E1 subunit alpha 1)
- STRIP2 (striatin interacting protein 2)
- SGCD (sarcoglycan delta)

Weak evidence from PAR-CLIP, PMID 22291592 (2):
- TMEM255B (transmembrane protein 255B)
- MAP1LC3B (microtubule associated protein 1 light chain 3 beta)

Weak evidence from PAR-CLIP, PMID 23446348 (7):
- AHI1 (Abelson helper integration site 1)
- CACYBP (calcyclin binding protein)
- GLRX (glutaredoxin)
- MAPK13 (mitogen-activated protein kinase 13)
- RAP1A (RAP1A, member of RAS oncogene family)
- ZFAND4 (zinc finger AN1-type containing 4)
- ZNF691 (zinc finger protein 691)

Weak evidence from PAR-CLIP, PMID 23592263 (12):
ABL2, ARHGEF4, ASB6, CLNS1A, MAFK, MTMR4, PEDS1, PEDS1-UBE2V1, SRGN, UBE2V1, VMP1, ZBTB40

Weak evidence from PAR-CLIP, PMID 23708386 (1):
PPP5D1P

Weak evidence from PAR-CLIP, PMID 26701625 (4):
RPL41, ZNF669, MKNK2, SOWAHC

Weak evidence from PAR-CLIP, PMID 27292025 (6):
FREM1, TPRG1L, HMGN2, MDM4, RAB5B, FAM151B

microRNA: hsa-miR-4761-5p
